Pathway: glycolysis
Organism: Ehrlichia sennetsu (strain ATCC VR-367 / Miyayama) (Neorickettsia sennetsu)

Class: Carbohydrate degradation

Sub-pathway: pyruvate from D-glyceraldehyde 3-phosphate
Step 4 of 5: Enolase, gene eno (NSE_0733), UniProt Q2GD37, EC 4.2.1.11
  (2R)-2-phosphoglycerate = phosphoenolpyruvate + H2O [RHEA:10164]
  Cofactors: Mg(2+)
  Location: Cytoplasm. Secreted. Cell surface
  Evidence for the pathway: by sequence model
